Bacteria-Mediated Synergistic Cancer Therapy: Small Microbiome Has a Big Hope
Bacteria-Mediated Synergistic Cancer Therapy: Small Microbiome Has a Big Hope. Xinyu Lou, et al. Nanomicro Lett. 2021 Dec;13:37. PMC8187705, F10

Schematic illustration of the Spore-Based Oral Autonomous Nanoparticles and its transepithelial transport mechanism. The chemotherapeutic drugs DOX and sorafenib (SOR), which are used as a synergistic treatment of cancer, are co-loaded in spores to construct an autonomous NPs generator (DOX/SOR/Spore-DA). The generator can continuously produce large amounts of DOX/SOR/Spore-DA NP in the GIT microenvironment. Subsequently, NP is effectively taken up by epithelial cells through the apical sodium-dependent bile acid transporter-mediated endocytic pathway, which can overcome various biological obstacles of the intestinal epithelium and increase the release of basolateral drugs, thereby improving the bioavailability of drugs.Reprinted with permission from Ref. []
